MNXR202168: reaction in the MetaNetX namespace

Reaction: UDP-alpha-D-galacturonate [side 1] + UMP [side 2] = UDP-alpha-D-galacturonate [side 2] + UMP [side 1]
Mass and charge balanced. Transport between compartments.

The same reaction in each source database:
- Rhea 74827: UDP-alpha-D-galacturonate(in) + UMP(out) = UDP-alpha-D-galacturonate(out) + UMP(in)
